small nucleolar RNA SNORD45
KEGG ortholog K26302
Symbol: SNORD45, U45

## Genes in model organisms
  Homo sapiens (human): 124904807, SNORD45B, SNORD45A, SNORD45C
  Mus musculus (house mouse): Snord45c, Gm24494
  Rattus norvegicus (rat): Snord45c, Snord45a, Snord45b
